Schema for the PACAP feed-forward loop: a driver of gonadotropin-subunit gene expression in the fetal and newborn pituitary
Dopamine-2 Receptor Activation Suppresses PACAP Expression in Gonadotrophs. Stephen J. Winters, et al. Endocrinology. 2014 Jul;155(7):2647-2657. PMC4060190, Figure 8

Schema for the PACAP feed-forward loop: a driver of gonadotropin-subunit gene expression in the fetal and newborn pituitary. PACAP is proposed to up-regulate is own expression level in gonadotrophs and folliculostellate cells through PAC1-R-activated cAMP/MAPK signaling. In the fetal pituitary, the high level of PACAP expression stimulates follistatin, which limits activin signaling resulting in low expression levels of GnRH-R and FSH-β. At the time of birth, the production of hypothalamic dopamine increases, which inhibits cAMP production and interrupts the PACAP-signaling pathway. PACAP levels decline, follistatin decreases, and GnRH-R and FSH-β mRNAs rise. Increased GnRH signaling may also contribute to the termination of the PACAP feed-forward loop. Results for brain dopamine are redrawn from Hooghe-Peters et al ().

Text mining of the figure suggests these Homo sapiens genes: FSHB, GNRHR, INHBE, GNRH1
